A compound

[Properties]
* Formula: C33H42O4
* Exact mass: 502.3083
* Mol weight: 502.6842

Name of this compound: Kolanone
KEGG compound C09948

[Cross-references]
* CAS: 81827-55-6
* PubChem: 12134
* ChEBI: 6144
* KNApSAcK: C00003001
* 3DMET: B03403
* NIKKAJI: J2.573.180H
